Cobalamin regulon
Chlorobium limicola DSM 245, RegPrecise 3

Biological process: Cobalamin biosynthesis
Effector: Adenosylcobalamin
Regulator family: RF00174
Regulog: Cobalamin - Chlorobiales
Regulator type: RNA regulatory element
Size: 32 genes in 4 operons
Method: comparative genomics reconstruction; positions are relative to the first gene's start codon

Regulated operons:
- nrdD-nrdG-porB-cbiM-cbiN-cbiQ-cbiO. Element: TTTTACTGATGAAGC... at -2702 (score 98.8). Genes: nrdD (Clim_1057): Ribonucleotide reductase of class III (anaerobic), large subunit (EC 1.17.4.2); nrdG (Clim_1058): Ribonucleotide reductase of class III (anaerobic), activating protein (EC 1.97.1.4); porB (Clim_1059): Predicted porin, Gram-negative type; cbiM (Clim_1060): Substrate-specific component CbiM of cobalt ECF transporter; cbiN (Clim_1061): Additional substrate-specific component CbiN of cobalt ECF transporter; cbiQ (Clim_1062): Transmembrane component CbiQ of energizing module of cobalt ECF transporter; cbiO (Clim_1063): ATPase component CbiO of energizing module of cobalt ECF transporter.
- btuB7-bluB-cbiP-cobD-cbiB-pduO-btuC-btuD-PF01261. Element: GTTCTTTCGTCGTAG... at -492 (score 74.8). Genes: btuB7 (Clim_1064): Outer membrane vitamin B12 receptor BtuB; bluB (Clim_1065): Cob(II)yrinic acid a,c-diamide reductase; cbiP (Clim_1066): Cobyric acid synthase; cobD (Clim_1067): L-threonine 3-O-phosphate decarboxylase (EC 4.1.1.81); cbiB (Clim_1068): Adenosylcobinamide-phosphate synthase; pduO (Clim_1069): Cob(I)alamin adenosyltransferase PduO (EC 2.5.1.17); btuC (Clim_1070): Vitamin B12 ABC transporter, permease component BtuC; btuD (Clim_1071): Vitamin B12 ABC transporter, ATPase component BtuD; PF01261 (Clim_1072): Xylose isomerase domain protein TIM barrel.
- btuB4-btuF3. Element: TAAGTAATAACAGTT... at -499 (score 96.6). Genes: btuB4 (Clim_1023): Outer membrane vitamin B12 receptor BtuB; btuF3 (Clim_1024): Vitamin B12 ABC transporter, B12-binding component BtuF.
- btuB7-Clim_1002-btuF-btuC-btuD-btuF2-cbiZ-PF00795-cobA-cbiK-cbiL-cbiHC-cbiET-cbiGF. Element: TCTTTCTCGTCATAA... at -509 (score 74.7). Genes: btuB7 (Clim_1001): Outer membrane vitamin B12 receptor BtuB; Clim_1002: 4Fe-4S ferredoxin iron-sulfur binding domain protein; btuF (Clim_1003): Vitamin B12 ABC transporter, B12-binding component BtuF; btuC (Clim_1004): Vitamin B12 ABC transporter, permease component BtuC; btuD (Clim_1005): Vitamin B12 ABC transporter, ATPase component BtuD; btuF2 (Clim_1006): Vitamin B12 ABC transporter, B12-binding component BtuF; cbiZ (Clim_1007): Adenosylcobinamide amidohydrolase (EC 3.5.1.90); PF00795 (Clim_1008): Nitrilase/cyanide hydratase and apolipoprotein N-acyltransferase family protein; cobA (Clim_1009): Uroporphyrinogen-III methyltransferase (EC 2.1.1.107); cbiK (Clim_1010): Sirohydrochlorin cobaltochelatase CbiK (EC 4.99.1.3); cbiL (Clim_1011): Cobalt-precorrin-2 C20-methyltransferase (EC 2.1.1.130); cbiHC (Clim_1012): Cobalt-precorrin-3b C17-methyltransferase / Cobalt-precorrin-8x methylmutase (EC 5.4.1.2); cbiET (Clim_1013): Cobalt-precorrin-6y C5-methyltransferase (EC 2.1.1.-) / Cobalt-precorrin-6y C15-methyltransferase [decarboxylating] (EC 2.1.1.-); cbiGF (Clim_1014): Cobalamin biosynthesis protein CbiG / Cobalt-precorrin-4 C11-methyltransferase (EC 2.1.1.133).
